xanthosine:orthophosphate ribosyltransferase
KEGG reaction R02297

Equation:
Xanthosine + Orthophosphate <=> Xanthine + alpha-D-Ribose 1-phosphate

Compounds:
* Orthophosphate (C00009, H3PO4)
* Xanthine (C00385, C5H4N4O2)
* alpha-D-Ribose 1-phosphate (C00620, C5H11O8P)
* Xanthosine (C01762, C10H12N4O6)

Substrate-product pairs:
* Xanthine / Xanthosine (RC00122)

Pathways:
* Purine metabolism (map00230)
* Metabolic pathways (map01100)
* Biosynthesis of secondary metabolites (map01110)
* Nucleotide metabolism (map01232)

Enzymes:
* purine-nucleoside phosphorylase (EC 2.4.2.1)
* (EC 2.4.2.-)

Orthologs:
* purine-nucleoside phosphorylase (punA, PNP, K03783): human PNP; budding yeast PNP1; E. coli xapA
* purine-nucleoside phosphorylase (deoD, K03784): E. coli deoD
* purine/pyrimidine-nucleoside phosphorylase (ppnP, K09913): E. coli ppnP

Cross-references:
* RHEA: 27641

References:
* Stoychev G et al. Xanthosine and xanthine. Substrate properties with purine nucleoside phosphorylases, and relevance to other enzyme systems. Eur J Biochem 269:4048-57 (2002) PMID:12180982
